MNXR110063: reaction in the MetaNetX namespace

Reaction: UDP (MNXM1102130) + Gal-TypeIIA glycolipid (MNXM9276) = Type II A antigen (MNXM729470) + UDP-D-galactose (MNXM741191)
Not balanced or not checked.
EC numbers: 2.4.1.-

The same reaction in each source database:
- KEGG R06198: UDP-D-galactose + Type II A antigen <=> UDP + Gal-TypeIIA glycolipid
